wbbIJK
Escherichia coli K-12 MG1655, RegulonDB 14.5

Location: 2103391-2106057, reverse strand
Promoter sequences: the transcription start is the capital letter

Genes in order:
1. wbbI (b2034): β-1,6-galactofuranosyltransferase WbbI
2. wbbJ (b2033): putative lipopolysaccharide biosynthesis O-acetyl transferase WbbJ
3. wbbK (b2032): putative glycosyltransferase WbbK

Transcription units:
- wbbI, wbbJ, wbbK. Weak evidence.
